EC 4.2.1.8: mannonate dehydratase (BRENDA)
Reaction: D-mannonate = 2-dehydro-3-deoxy-D-gluconate + H2O
Class: Lyases > Carbon-oxygen lyases > Hydro-lyases
Synonyms: Dehydratase, mannonate, Mannonic hydrolase, Mannonate hydrolyase, Altronic hydro-lyase, Altronate hydrolase, D-Mannonate hydrolyase, D-mannonate hydrolase, D-mannonate dehydratase, ManD, mannonate dehydratase, EcManD, CCNA_00566, UxuA
BRENDA pathways: degradation of sugar acids
KEGG pathways: Pentose and glucuronate interconversions
MetaCyc pathways: D-fructuronate degradation

Protein in Escherichia coli: studied in [Robert-Baudouy 1973, Robert-Baudouy 1982, Dreyer 1987]; ATCC 9637 [Ashwell 1958]; uxuA (P24215) [Qiu 2012]
Natural substrates and products in Escherichia coli: D-mannonate -> ? (inducible by glucuronate and fructuronate) [Robert-Baudouy 1973]; D-mannonate -> ? (enzyme is involved in uronic acid metabolism) [Ashwell 1958]
Substrates and products in Escherichia coli: D-Mannonate -> 2-Dehydro-3-deoxy-D-gluconate + H2O [Robert-Baudouy 1973, Robert-Baudouy 1982, Dreyer 1987, Ashwell 1958, Qiu 2012]
Metals and ions in Escherichia coli: Fe2+ (FeSO4 activates) [Robert-Baudouy 1973]; Fe2+ (maximal activation at 0.8 mM FeSo4) [Robert-Baudouy 1982]; Fe2+ (required, upon inactivation the enzyme incorporates a single Fe atom, it contains no Fe-S core, the incorporated iron is losely bound) [Dreyer 1987]
Activators (+) in Escherichia coli: sulfhydryl compounds (required for maintenance of activity) [Robert-Baudouy 1982]
Inhibitors (-) in Escherichia coli: D-glucuronate (competitive) [Robert-Baudouy 1973, Robert-Baudouy 1982]; D-mannitol (competitive) [Robert-Baudouy 1973, Robert-Baudouy 1982]; D-sorbitol (competitive) [Robert-Baudouy 1973, Robert-Baudouy 1982]; PCMB [Robert-Baudouy 1973, Dreyer 1987]; D-Glucuronic amide (noncompetitive) [Robert-Baudouy 1982]; D-Mannonic amide (noncompetitive) [Robert-Baudouy 1982]; 1,10-phenanthroline [Dreyer 1987]; alpha-picolinate [Dreyer 1987]; EDTA [Dreyer 1987]; iodoacetate [Dreyer 1987]; nitrilotriacetic acid [Dreyer 1987]
KM in Escherichia coli: 20 mM for D-mannonate [Robert-Baudouy 1973, Robert-Baudouy 1982]; 2.31 mM for D-mannonate (mutant E185D, pH 7.5, 37°C) [Qiu 2012]; 3.6 mM for D-mannonate (mutant E186D, pH 7.5, 37°C) [Qiu 2012]; 4.08 mM for D-mannonate (mutant N103A/D109A, pH 7.5, 37°C) [Qiu 2012]; 4.55 mM for D-mannonate (mutant E185G, pH 7.5, 37°C) [Qiu 2012]; 4.67 mM for D-mannonate (mutant N36G, pH 7.5, 37°C) [Qiu 2012]; 4.79 mM for D-mannonate (wild-type, pH 7.5, 37°C) [Qiu 2012]; 5.21 mM for D-mannonate (mutant H32G, pH 7.5, 37°C) [Qiu 2012]; 5.3 mM for D-mannonate (mutant E186G, pH 7.5, 37°C) [Qiu 2012]
kcat in Escherichia coli: 0.1 s-1 for D-mannonate (mutant N103A/D109A, pH 7.5, 37°C) [Qiu 2012]; 0.23 s-1 for D-mannonate (mutant E185D, pH 7.5, 37°C) [Qiu 2012]; 0.29 s-1 for D-mannonate (mutant E186D, pH 7.5, 37°C) [Qiu 2012]; 0.81 s-1 for D-mannonate (wild-type, pH 7.5, 37°C) [Qiu 2012]; 0.94 s-1 for D-mannonate (mutant E185G, pH 7.5, 37°C) [Qiu 2012]; 1.1 s-1 for D-mannonate (mutant E186G, pH 7.5, 37°C) [Qiu 2012]; 1.29 s-1 for D-mannonate (mutant H32G, pH 7.5, 37°C) [Qiu 2012]; 1.4 s-1 for D-mannonate (mutant N36G, pH 7.5, 37°C) [Qiu 2012]
Specific activity in Escherichia coli: 203.1 µmol/min/mg [Dreyer 1987]
Variants in Escherichia coli: E185D (kcat decreased compared to wild-type, Km decreased compared to wild-type) [Qiu 2012]; E185G (kcat increased compared to wild-type, Km slightly decreased compared to wild-type) [Qiu 2012]; E186D (kcat decreased compared to wild-type, Km decreased compared to wild-type) [Qiu 2012]; E186G (kcat and Km increased compared to wild-type) [Qiu 2012]; E63A/S64A (inactive mutant) [Qiu 2012]; H32G (kcat and Km increased compared to wild-type) [Qiu 2012]; N103A/D109A (kcat decreased compared to wild-type, Km slightly decreased compared to wild-type) [Qiu 2012]; N36G (kcat increased compared to wild-type, Km slightly decreased compared to wild-type) [Qiu 2012]; W110F (inactive mutant) [Qiu 2012]
Subunits in Escherichia coli: monomer (crystal structure) [Qiu 2012]
pH optimum in Escherichia coli: 8.3 (glycylglycine buffer, in presence of FeSO4 and 2-mercaptoethanol as activator and protector) [Robert-Baudouy 1973]; 7-8.5 [Robert-Baudouy 1982]; 7.5 (assay at) [Qiu 2012]
Temperature optimum in Escherichia coli: 37 °C (assay at) [Qiu 2012]
pH stability in Escherichia coli: 7-8.5 (maximal stability) [Robert-Baudouy 1982]
Thermal stability in Escherichia coli: D-gluconate protects against heat denaturation [Robert-Baudouy 1973]; 52 °C (2 min, about 50% loss of activity) [Robert-Baudouy 1973, Robert-Baudouy 1982]; 59 °C (1 min, 90% loss of activity) [Robert-Baudouy 1982]
Storage in Escherichia coli: 4°C, 10 mM Tris buffer, pH 7.0, 10% loss of activity after 1 month [Robert-Baudouy 1982]
Crystal structure in Escherichia coli: crystal structures of ManD and its complex with D-mannonate is solved. It shows that the insert sequence forms two alpha helices locating above the active site. The two insert alpha helices introduce a loop that forms a cap covering the substrate binding pocket, which restricts the tunnels of substrate entering and product releasing from the active site [Qiu 2012]
Cloning in Escherichia coli: expressed in Escherichia coli as a His-tagged fusion protein [Qiu 2012]
Purification in Escherichia coli: using Ni-NTA chromatography [Qiu 2012]
Names used in Escherichia coli: EcManD [Qiu 2012]; mannonate dehydratase [Qiu 2012]

Protein in Streptococcus suis: uxuA (A4VVI4) (serotype 2) [Zhang 2009]
Substrates and products in Streptococcus suis: D-Mannonate -> 2-Dehydro-3-deoxy-D-gluconate + H2O [Zhang 2009]
Metals and ions in Streptococcus suis: Mn2+ (each ManD monomer roughly has one Mn2+ ion-binding site) [Zhang 2009]
KM in Streptococcus suis: 1.9 mM for D-mannonate (mutant enzyme H311A, at pH 7.5 and 37°C) [Zhang 2009]; 3 mM for D-mannonate (wild type enzyme, at pH 7.5) [Zhang 2009]
kcat in Streptococcus suis: 0.09 s-1 for D-mannonate (mutant enzyme H311A, at pH 7.5 and 37°C) [Zhang 2009]; 5.88 s-1 for D-mannonate (wild type enzyme, at pH 7.5 and 37°C) [Zhang 2009]
kcat/KM in Streptococcus suis: 0.047 mM-1 s-1 for D-mannonate (mutant enzyme H311A, at pH 7.5 and 37°C) [Zhang 2009]; 1.96 mM-1 s-1 for D-mannonate (wild type enzyme, at pH 7.5 and 37°C) [Zhang 2009]
Variants in Streptococcus suis: H311A (the activity of H311A is only 2.4% that of the native wild type enzyme) [Zhang 2009]; Y325F (catalytically inactive) [Zhang 2009]
Subunits in Streptococcus suis: homodimer (2 * 41000, SDS-PAGE) [Zhang 2009]
Molecular weight in Streptococcus suis: 41000 Da (2 * 41000, SDS-PAGE) [Zhang 2009]; 80000 Da (gel filtration) [Zhang 2009]
Thermal stability in Streptococcus suis: 4 °C (ManD exhibits no enzymatic activity at 4°C) [Zhang 2009]
Crystal structure in Streptococcus suis: ManD in native form and in complex with its substrate D-mannonate and Mn2+ ion, hanging drop vapor diffusion method, using 0.2 M potassium-sodium tartrate, 0.1 M sodium citrate (pH 6.5), and 1 M ammonium sulfate (native form) or using 0.2 M potassium sodium tartrate tetrahydrate, 0.1 M trisodium citrate dehydrate (pH 6.5), 1 M ammonium sulfate, and 15 mM D-mannonate [Zhang 2009]
Cloning in Streptococcus suis: expressed in Escherichia coli BL21(DE3) cells [Zhang 2009]
Purification in Streptococcus suis: Ni-NTA column chromatography, Superdex 200 gel filtration [Zhang 2009]
Names used in Streptococcus suis: ManD [Zhang 2009]

Protein in Caulobacter vibrioides: CCNA_00566 (A0A0H3C643) [Wichelecki 2014a, Wichelecki 2014b]
Function in Caulobacter vibrioides: malfunction (gene knockout shows no growth on D-glucoronate. Complementation of the knockout with an isopropyl beta-D-1-thiogalactopyranoside-inducible gene encoding ManD restored growth on D-glucuronate) [Wichelecki 2014a]; physiological function (a gene knockout muant shows no growth on D-glucuronate) [Wichelecki 2014b]
Expression in Caulobacter vibrioides: up-regulated (expression is induced more than 1000fold when Caulobacter crescentus NA1000 is grown on D-glucuronate as a carbon source) [Wichelecki 2014a]; up-regulated (compared to growth on D-xylose, expression is induced more than 1000fold by growth on D-glucuronate as a carbon source) [Wichelecki 2014b]
Names used in Caulobacter vibrioides: D-mannonate dehydratase [Wichelecki 2014a]; ManD [Wichelecki 2014a, Wichelecki 2014b]; CCNA_00566 [Wichelecki 2014b]

Protein in Chromohalobacter salexigens: uxuA (Q1QT83) [Wichelecki 2014c]
Substrates and products in Chromohalobacter salexigens: D-Mannonate -> 2-Dehydro-3-deoxy-D-gluconate + H2O [Wichelecki 2014c]
kcat in Chromohalobacter salexigens: 1.6 s-1 for D-mannonate (pH 7.9, 25°C) [Wichelecki 2014c]
kcat/KM in Chromohalobacter salexigens: 1.5 mM-1 s-1 for D-mannonate (pH 7.9, 25°C) [Wichelecki 2014c]
Function in Chromohalobacter salexigens: physiological function (knockout of the UxuA gene results in slower growth with both L-gulonate and D-mannonate as carbon sources) [Wichelecki 2014c]
Names used in Chromohalobacter salexigens: UxuA [Wichelecki 2014c]

Protein in Novosphingobium aromaticivorans: studied in [Rakus 2007]
Crystal structure in Novosphingobium aromaticivorans: hanging drop method at room temperature. Structures of the wild type ManD from are determined at pH 7.5 in the presence of Mg2+ and also in the presence of Mg2+ and the 2-keto-3-keto-D-gluconate dehydration product. The structure of the catalytically active K271E mutant is determined at pH 5.5 in the presence of the D-mannonate substrate [Rakus 2007]
Cloning in Novosphingobium aromaticivorans: expression in Escherichia coli [Rakus 2007]
Names used in Novosphingobium aromaticivorans: D-mannonate dehydratase [Rakus 2007]; ManD [Rakus 2007]

Protein in Aeromonas sp. / Aeromonas sp. C11-2B: studied in [Farmer 1969]
Natural substrates and products in Aeromonas sp. / Aeromonas sp. C11-2B: D-mannonate -> ? (enzyme is involved in mannuronate catabolism) [Farmer 1969]
Substrates and products in Aeromonas sp. / Aeromonas sp. C11-2B: D-Mannonate -> 2-Dehydro-3-deoxy-D-gluconate + H2O [Farmer 1969]

Protein in Chromohalobacter salexigens DSM 3043: uxuA (Q1QT83) [Wichelecki 2014c]
Substrates and products in Chromohalobacter salexigens DSM 3043: D-Mannonate -> 2-Dehydro-3-deoxy-D-gluconate + H2O [Wichelecki 2014c]

Protein in Caulobacter vibrioides NA1000: CCNA_00566 (A0A0H3C643) [Wichelecki 2014b]

References:
[Robert-Baudouy 1973] Robert-Baudouy, J.M.; Stoeber, F.R. Purification et proprietes de la D-mannonate hydrolase d'Escherichia coli' (1973), Biochim. Biophys. Acta, 309, 473-485.
[Robert-Baudouy 1982] Robert-Baudouy, J.; Jimeno-Abendano, J.; Stoeber, F. D-Mannonate and D-altronate dehydratases of Escherichia coli K12 (1982), Methods Enzymol., 90, 288-294.
[Dreyer 1987] Dreyer, J.L. The role of iron in the activation of mannonic and altronic acid hydratases, two Fe-requiring hydro-lyases (1987), Eur. J. Biochem., 166, 623-630.
[Farmer 1969] Farmer, J.J.; Eagon, R.G. Aldohexuronic acid catabolism by a soil Aeromonas (1969), J. Bacteriol., 97, 97-106.
[Ashwell 1958] Ashwell, G.; Wahba, A.J.; Hickman, J. A new pathway of uronic acid metabolism (1958), Biochim. Biophys. Acta, 30, 186-187.
[Rakus 2007] Rakus, J.F.; Fedorov, A.A.; Fedorov, E.V.; Glasner, M.E.; Vick, J.E.; Babbitt, P.C.; Almo, S.C.; Gerlt, J.A. Evolution of enzymatic activities in the enolase superfamily: D-Mannonate dehydratase from Novosphingobium aromaticivorans (2007), Biochemistry, 46, 12896-12908.
[Zhang 2009] Zhang, Q.; Gao, F.; Peng, H.; Cheng, H.; Liu, Y.; Tang, J.; Thompson, J.; Wei, G.; Zhang, J.; Du, Y.; Yan, J.; Gao, G.F. Crystal structures of Streptococcus suis mannonate dehydratase (ManD) and its complex with substrate: genetic and biochemical evidence for a catalytic mechanism (2009), J. Bacteriol., 191, 5832-5837.
[Wichelecki 2014a] Wichelecki, D.J.; Graff, D.C.; Al-Obaidi, N.; Almo, S.C.; Gerlt, J.A. Identification of the In vivo Function of the High Efficiency D-Mannonate Dehydratase in Caulobacter crescentus NA1000 from the Enolase Superfamily (2014), Biochemistry, 53, 4087-4089.
[Qiu 2012] Qiu, X.; Tao, Y.; Zhu, Y.; Yuan, Y.; Zhang, Y.; Liu, H.; Gao, Y.; Teng, M.; Niu, L. Structural insights into decreased enzymatic activity induced by an insert sequence in mannonate dehydratase from Gram negative bacterium (2012), J. Struct. Biol., 180, 327-334.
[Wichelecki 2014b] Wichelecki, D.J.; Graff, D.C.; Al-Obaidi, N.; Almo, S.C.; Gerlt, J.A. Identification of the in vivo function of the high-efficiency D-mannonate dehydratase in Caulobacter crescentus NA1000 from the enolase superfamily (2014), Biochemistry, 53, 4087-4089 .
[Wichelecki 2014c] Wichelecki, D.J.; Vendiola, J.A.; Jones, A.M.; Al-Obaidi, N.; Almo, S.C.; Gerlt, J.A. Investigating the physiological roles of low-efficiency D-mannonate and D-gluconate dehydratases in the enolase superfamily pathways for the catabolism of L-gulonate and L-idonate (2014), Biochemistry, 53, 5692-5699 .